MNXR202334: reaction in the MetaNetX namespace

Reaction: 10-oxooctadecanoate + NADH + H(+) = (R)-10-hydroxyoctadecanoate + NAD(+)
Mass and charge balanced.
Compounds:
- 10-oxooctadecanoate (MNXM101323; chebi:194437), C18H33O3, charge -1, SMILES CCCCCCCCC(=O)CCCCCCCCC(=O)[O-]
- NADH (MNXM10; chebi:57945), C21H27N7O14P2, charge -2, SMILES NC(=O)C1=CN([C@@H]2O[C@H](COP(=O)([O-])OP(=O)([O-])OC[C@H]3O[C@@H](N4C=NC5=C4N=CN=C5N)[C@H](O)[C@@H]3O)[C@@H](O)[C@H]2O)C=CC1
- H(+) (MNXM1; mnx:PROTON), H, charge 1, SMILES [H+]
- (R)-10-hydroxyoctadecanoate (MNXM4197; chebi:15683), C18H35O3, charge -1, SMILES CCCCCCCC[C@@H](O)CCCCCCCCC(=O)[O-]
- NAD(+) (MNXM8; chebi:57540), C21H26N7O14P2, charge -1, SMILES NC(=O)C1=CC=C[N+]([C@@H]2O[C@H](COP(=O)([O-])OP(=O)([O-])OC[C@H]3O[C@@H](N4C=NC5=C4N=CN=C5N)[C@H](O)[C@@H]3O)[C@@H](O)[C@H]2O)=C1

The same reaction in each source database:
- Rhea 75747: 10-oxooctadecanoate + NADH + H(+) = 10-hydroxyoctadecanoate + NAD(+)
